# MFS;SLC;SV2
Organism: Homo sapiens
Source: Surfaceome, subclasses

Members (3):
- SV2A, SV2B, SV2C